ethanol degradation IV (MetaCyc pathway)

3 reactions in ModelSEED biochemistry, ordered through shared intermediates.

1. H2O2 + Ethanol => 2 H2O + Acetaldehyde
  RXN66-1.c, rxn26776; EC 1.11.1.6
2. H2O + NAD + Acetaldehyde => NADH + Acetate + 2 H+
  Acetaldehyde:NAD+ oxidoreductase, rxn00506; EC 1.2.1.3, 1.2.1.5; dG'0 -9.8 +/- 0.4 kcal/mol (eQuilibrator)
3. ATP + CoA + Acetate <=> PPi + AMP + Acetyl-CoA
  Acetate:CoA ligase (AMP-forming), rxn00175; EC 6.2.1.1; dG'0 -1.4 +/- 0.5 kcal/mol (openTECR)

Classes: Ethanol Degradation; Alcohol Degradation; Degradation/Utilization/Assimilation

Contains: acetate conversion to acetyl-CoA